Automatic matches of the figure's words to Homo sapiens gene names (unchecked): LEPR, JAK2, STAT3, BCR, IGKV3D-20, APP, SUCLA2, NOTCH1, NOTCH2, NOTCH3, NOTCH4

Caption: Role of adipocyte leptin in the proliferation of prostate cells infected with Trichomonas vaginalis. We investigated whether inflammation from Trichomonas vaginalis infection is involved in the proliferation of benign prostatic hyperplasia (BPH) in the obese state. Inflammatory mediators released by BPH epithelial cells infected with T. vaginalis triggered adipocyte migration and activation. Leptin produced from the activated adipocytes induced prostate cell proliferation through the leptin-OBR signaling pathway.
Paper: Signaling Role of Adipocyte Leptin in Prostate Cell Proliferation Induced by Trichomonas vaginalis. Jung-Hyun Kim, et al. Korean J Parasitol. 2021 Jun;59(3):235-249. PMC8255495, F9
Pathway figure: Signaling Role of Adipocyte Leptin in Prostate Cell Proliferation Induced by Trichomonas vaginalis
